Automatic matches of the figure's words to Homo sapiens gene names (unchecked): WIF1, DKK2, SFRP1, SFRP2, VANGL2, TP53, PLCB4, DVL3, SENP2, DAAM1, SIAH1, SKP1, APC, TBL1X, CAMK2G, CHP2, PPP3CA, PPP3CB, PPP3R2, RHOA, RAC3, PRKACG, BTRC, FBXW11, CUL1, PPP2CA, CHD8, NFATC2, NLK, CCND1, JUN, MMP7

Caption: Canonical (A) and noncanonical (B) Wnt signaling pathway represented by KEGG analysis. Red ovals represent core genes in the Wnt pathway with increased expression in CRC cells resistant to selumetinib. Purple and pink ovals represent synthetically lethal genes for SW480 and RKO CRC cell lines respectively. Blue and green ovals represent top-scoring genes in both GSEA and SLS analyses for SW480 and RKO respectively.
Paper: Rational Combination of a MEK Inhibitor, Selumetinib, and the Wnt/Calcium Pathway Modulator, Cyclosporin A, in Preclinical Models of Colorectal Cancer. Anna Spreafico, et al. Clin Cancer Res. ;19(15):4149-4162. PMC3905307, F1
Pathway figure: Canonical (A) and noncanonical (B) Wnt signaling pathway represented by KEGG analysis
